Stretch Activates Human Myometrium via ERK, Caldesmon and Focal Adhesion Signaling
Stretch Activates Human Myometrium via ERK, Caldesmon and Focal Adhesion Signaling. Yunping Li, et al. PLoS One. 2009;4(10):e7489. PMC2759504, F10

In addition to classical G-protein coupled receptors (GPCR) pathway described by others, data presented here suggest that the activation of ERK by focal adhesion signaling also promotes myometrial contraction and contributes to the initiation of labor. p: phosphorylation.
